Target: CHI3L1
Organism: Homo sapiens
Identifier: P36222
Protein name: Chitinase-3-like protein 1

Regulation collected from pathway and interaction resources:
1. Signalling regulators without a cited paper, each inhibits CHI3L1: TNF [Wang]
2. STAT3 (Signal transducer and activator of transcription 3) induces transcription of CHI3L1 [ARACNe-GTEx, ENCODE-proximal, ExTRI, NTNU.Curated, TFactS, TRRUST, DoRothEA confidence A; PMID 16293640, 21953450]
3. AR (Androgen receptor) regulates transcription of CHI3L1 [HTRIdb; PMID 20610535]
4. NFIX (Nuclear factor 1 X-type) induces transcription of CHI3L1 [ExTRI, TRRUST, DoRothEA confidence D; PMID 21953450]
5. SP1 (Transcription factor Sp1) induces transcription of CHI3L1 [ExTRI, TRRUST, DoRothEA confidence D; PMID 12933821]
6. STAT6 (Signal transducer and activator of transcription 6) induces transcription of CHI3L1 [SIGNOR; PMID 20508200]
7. TRIM28 (Transcription intermediary factor 1-beta) regulates transcription of CHI3L1 [PAZAR; PMID 17542650]
8. hsa-miR-378g targets the mRNA of CHI3L1 [miRTarBase; PMID 32021459]
9. Binding partners, no direction known: CHI3L1 [HINT, HPRD; PMID 12775711, 12851408, 38427954]; IL13RA2 [HINT, IntAct; PMID 23972995, 28143526]

Intercellular roles and location: ecm, extracellular, intracellular, receptor, secreted